Pathway: adenosylcobalamin biosynthesis
Organism: Halobacterium salinarum (strain ATCC 700922 / JCM 11081 / NRC-1) (Halobacterium halobium)

Class: Cofactor biosynthesis

Member: Cobalt transport protein CbiN, gene cbiN (VNG_1634G), UniProt Q9HPH5
  Location: Cell membrane; Multi-pass membrane protein
  Function: Part of the energy-coupling factor (ECF) transporter complex CbiMNOQ involved in cobalt import.
  Evidence for the pathway: by sequence model
Member: Probable cobyric acid synthase, gene cobQ (VNG_1576G), UniProt Q9HPL5
  Function: Catalyzes amidations at positions B, D, E, and G on adenosylcobyrinic A,C-diamide. NH(2) groups are provided by glutamine, and one molecule of ATP is hydrogenolyzed for each amidation.
  Evidence for the pathway: by sequence model

Sub-pathway: cob(II)yrinate a,c-diamide from sirohydrochlorin (anaerobic route)
Step 1 of 10: Probable sirohydrochlorin cobaltochelatase, gene cbiX (VNG_1093C), UniProt Q9HQM3, EC 4.99.1.3
  Co-sirohydrochlorin + 2 H(+) = sirohydrochlorin + Co(2+) [RHEA:15893]
Step 8 of 10: Probable cobalt-precorrin-6B C(15)-methyltransferase (decarboxylating), gene cbiT (VNG_1550G), UniProt Q9HPN4, EC 2.1.1.196
  Co-precorrin-6B + S-adenosyl-L-methionine = Co-precorrin-7 + S-adenosyl-L-homocysteine + CO2 [RHEA:36067]
  Evidence for the pathway: by sequence model
Step 10 of 10: Cobyrinate a,c-diamide synthase, gene cbiA (VNG_1573G), UniProt Q9HPL7, EC 6.3.5.11
  cob(II)yrinate + 2 L-glutamine + 2 ATP + 2 H2O = cob(II)yrinate a,c diamide + 2 L-glutamate + 2 ADP + 2 phosphate + 2 H(+) [RHEA:26289]
  Cofactors: Mg(2+)
  Evidence for the pathway: by sequence model

Sub-pathway: adenosylcobalamin from cob(II)yrinate a,c-diamide
Step 7 of 7: Adenosylcobinamide-GDP ribazoletransferase, gene cobS (VNG_1580H), UniProt Q9HPL2, EC 2.7.8.26
  alpha-ribazole + adenosylcob(III)inamide-GDP = adenosylcob(III)alamin + GMP + H(+) [RHEA:16049]
  alpha-ribazole 5'-phosphate + adenosylcob(III)inamide-GDP = adenosylcob(III)alamin 5'-phosphate + GMP + H(+) [RHEA:23560]
  Cofactors: Mg(2+)
  Location: Cell membrane; Multi-pass membrane protein
  Function: Joins adenosylcobinamide-GDP and alpha-ribazole to generate adenosylcobalamin (Ado-cobalamin). Also synthesizes adenosylcobalamin 5'-phosphate from adenosylcobinamide-GDP and alpha-ribazole 5'-phosphate.
  Evidence for the pathway: by sequence model
